(S)-Nororientaline (cpd03928) in ModelSEED biochemistry

formula C18H22NO4, charge 1, mass 315.0; SMILES COc1ccc(C[C@@H]2[NH2+]CCc3cc(OC)c(O)cc32)cc1O; InChIKey FVEMXQCEJGGXJB-AWEZNQCLSA-O

Synonyms: (1S)-7-hydroxy-1-(3-hydroxy-4-methoxybenzyl)-6-methoxy-1,2,3,4-tetrahydroisoquinolinium; (S)-norreticuline

KEGG C06518; MetaCyc CPD-15799; ChEBI 143273

Formed in:
- S-Adenosyl-L-methionine + (S)-6-O-Methylnorlaudanosoline <=> S-Adenosyl-homocysteine + H+ + (S)-Nororientaline (rxn03528, EC 2.1.1.121)
- S-Adenosyl-L-methionine + 6-O-Methylnorlaudanosoline <=> S-Adenosyl-homocysteine + H+ + (S)-Nororientaline (rxn48459, EC 2.1.1.121)
Consumed in:
- S-Adenosyl-L-methionine + (S)-Nororientaline <=> S-Adenosyl-homocysteine + H+ + (S)-norlaudanine (rxn44216)
- S-Adenosyl-L-methionine + (S)-Nororientaline <=> S-Adenosyl-homocysteine + H+ + (S)-norcodamine (rxn49463)